Fructose
organism not stated, Comparative Toxicogenomics Database, MeSH D005632

Fructose results in decreased activity of protein:
- ALAD (PMID 15950499)

Interactions in context:
- KHK protein results in increased metabolism of Fructose (PMID 16266770)
- KHK protein results in increased phosphorylation of Fructose (PMID 19158351)
- SLC2A2 protein results in increased uptake of Fructose (PMID 23396969)
- SLC2A5 protein results in increased metabolism of Fructose (PMID 16266770)
- SLC2A8 protein results in increased uptake of Fructose (PMID 23396969)

Effects on cell and tissue processes:
- [Fructose co-treated with TNF protein] results in increased lipid catabolic process, in 3T3-L1 Cells (PMID 14693700)
